Reaction: Formylkynurenamine = O2 + tryptamine
Not balanced or not checked.
Compounds:
- Formylkynurenamine (MNXM167742; sabiorkM:24661)
- O2 (MNXM735438; chebi:15379), O2, charge 0, SMILES O=O
- tryptamine (MNXM806; chebi:57887), C10H13N2, charge 1, SMILES [NH3+]CCC1=CNC2=CC=CC=C12

The same reaction in each source database:
- SABIO-RK: O2 + Tryptamine = Formylkynurenamine

Names: indoleamine 2,3-dioxygenase
EC numbers: 1.13.11.52 (indoleamine 2,3-dioxygenase)
Source identifiers: SABIO-RK 9832
MetaNetX MNXR134040
